MNXR120133: reaction in the MetaNetX namespace

Reaction: NADH (MNXM10) + CO2 (MNXM13) + 4-(4-hydroxyphenyl)-2-oxobutanoate (MNXM147813) = 3-(4-hydroxybenzyl)-malate (MNXM147764) + NAD(+) (MNXM8)
Mass and charge balanced.
Compounds:
- NADH (MNXM10; chebi:57945), C21H27N7O14P2, charge -2, SMILES NC(=O)C1=CN([C@@H]2O[C@H](COP(=O)([O-])OP(=O)([O-])OC[C@H]3O[C@@H](N4C=NC5=C4N=CN=C5N)[C@H](O)[C@@H]3O)[C@@H](O)[C@H]2O)C=CC1
- CO2 (MNXM13; chebi:16526), CO2, charge 0, SMILES O=C=O
- 4-(4-hydroxyphenyl)-2-oxobutanoate (MNXM147813; metacycM:CPD-17728), C10H9O4, charge -1, SMILES O=C([O-])C(=O)CCC1=CC=C(O)C=C1
- 3-(4-hydroxybenzyl)-malate (MNXM147764; metacycM:CPD-17727), C11H10O6, charge -2, SMILES O=C([O-])[C@@H](CC1=CC=C(O)C=C1)[C@@H](O)C(=O)[O-]
- NAD(+) (MNXM8; chebi:57540), C21H26N7O14P2, charge -1, SMILES NC(=O)C1=CC=C[N+]([C@@H]2O[C@H](COP(=O)([O-])OP(=O)([O-])OC[C@H]3O[C@@H](N4C=NC5=C4N=CN=C5N)[C@H](O)[C@@H]3O)[C@@H](O)[C@H]2O)=C1
EC numbers: 1.1.1

The same reaction in each source database:
- MetaCyc RXN-16495: 3-(4-hydroxybenzyl)-malate + NAD+ => 4-(4-hydroxyphenyl)-2-oxobutanoate + NADH + CO2
- ModelSEED rxn42664: NAD + 3-(4-hydroxybenzyl)-malate = NADH + CO2 + 4-(4-hydroxyphenyl)-2-oxobutanoate
